Pathway figure: Synechococcus elongatus PCC 7942 as a Platform for Bioproduction of Omega-3 Fatty Acids
Paper: Synechococcus elongatus PCC 7942 as a Platform for Bioproduction of Omega-3 Fatty Acids. María Santos-Merino, et al. Life (Basel). 2022 Jun;12(6):810. PMC9224711, F1
Possible Homo sapiens genes, matched automatically to the figure's text: IGKV2D-19, TSPAN7, ZNF2, IGKV1-32, GLA, NAT8, ELDR, PIKFYVE, NDUFAB1, CPAT1, WDTC1, HSD17B8, MCAT, DECR1

Caption: Omega-3 FA synthesis pathway in cyanobacteria. AccABCD (acetyl-CoA carboxylase) catalyzes the formation of malonyl-CoA using two molecules of acetyl-CoA. The malonyl moiety is transferred to the acyl-carrier protein (ACP) by FabD (malonyl-CoA ACP transacylase. The initial condensation reaction is catalyzed by FabH (β-ketoacyl-ACP synthase III), reducing acetyl-CoA and malonyl-ACP to form acetoacetyl-ACP. AccABCD, FabD, and FabH are enzymes that perform reactions in the initiation step. The next reaction in the elongation cycle is catalyzed by FabG (β-ketoacyl-ACP reductase), which reduces acetoacetyl-ACP to form β-hydroxyacil-ACP, which is dehydrated by FabZ/FabA (β-hydroxyacyl-ACP dehydratase) to produce trans-2-enoyl-ACP. The final step in the cycle is catalyzed by FabI (trans-2-enoyl-ACP reductase). The resulting fatty acyl-ACP can be elongated further by FabF/FabB (β-ketoacyl-ACP synthase II/I) or if the fatty acyl-ACP contains 16 or 18 carbon atoms (C16:0-ACP or C18:0-ACP, respectively) can be unsaturated by the action of desaturases. FabF, FabG, FabZ, and FabI are enzymes that perform reactions in the elongation cycle. In the desaturation step, four consecutive desaturases (DesC or Δ9, DesA or Δ12, DesB or Δ15, and DesD or Δ6) catalyzed the conversion of stearic acid (SA) into stearidonic acid (SDA). OA, oleic acid; LA, linoleic acid; GLA, γ-linolenic acid; ALA, α-linolenic acid.
